Organism: Mus musculus
Source: PhosphoSitePlus regulatory sites

Modified sites with a known effect (1):
- Y394 phosphorylation: ASFNTDPyVREFGIM | domain ArgoL2 | function: molecular association, regulation | process: translation, induced | other binding: RNA (induced) | PMID 35439023

Protein: Ago2 (argonaute RISC catalytic subunit 2)
Protein type: EC 3.1.26.n2; RNA processing; RNA-binding
UniProt: Q8CJG0
